# IL6R
Organism: Homo sapiens
Protein name: Interleukin-6 receptor subunit alpha

Receptors in cell-cell communication lists:
BTNL9 (Butyrophilin-like protein 9): listed by Cellinker (via LIANA)
GP6 (Platelet glycoprotein VI): listed by Cellinker (via LIANA)
ILDR1 (Immunoglobulin-like domain-containing receptor 1): listed by Cellinker (via LIANA)
ISLR2 (Immunoglobulin superfamily containing leucine-rich repeat protein 2): listed by Cellinker (via LIANA)
LILRA3 (Leukocyte immunoglobulin-like receptor subfamily A member 3): listed by Cellinker (via LIANA)
LILRB1 (Leukocyte immunoglobulin-like receptor subfamily B member 1): listed by Cellinker (via LIANA)
LRTM2 (Leucine-rich repeat and transmembrane domain-containing protein 2): listed by Cellinker (via LIANA)
MAG (Myelin-associated glycoprotein): listed by Cellinker (via LIANA)